Enzyme: beta-eudesmol synthase
EC 4.2.3.68
Class: Lyases > Carbon-oxygen lyases > Acting on phosphates
Systematic name: (2E,6E)-farnesyl-diphosphate diphosphate-lyase (beta-eudesmol-forming)

## Reaction
(2E,6E)-farnesyl diphosphate + H2O = beta-eudesmol + diphosphate

## Reactions in KEGG
trans,trans-Farnesyl diphosphate + H2O <=> beta-Eudesmol + Diphosphate (R09526)

## Substrates
(2E,6E)-farnesyl diphosphate; H2O

## Products
beta-eudesmol; diphosphate

## Comment
The recombinant enzyme from ginger (Zingiber zerumbet) gives 62.6% beta-eudesmol, 16.8% 10-epi-gamma-eudesmol (cf. EC 4.2.3.84, 10-epi-gamma-eudesmol synthase), 10% alpha-eudesmol (cf. EC 4.2.3.85, alpha-eudesmol synthase), and 5.6% aristolene.

## Orthologs
beta/10-epi-gamma/alpha-eudesmol synthase (ZSS2, K22055)

## History
EC 4.2.3.68 created 2011, modified 2011, modified 2012

## References
Yu F et al. Isolation and functional characterization of a beta-eudesmol synthase, a new sesquiterpene synthase from Zingiber zerumbet Smith. FEBS Lett 582:565-72 (2008) PMID:18242187
